Signaling pathways in melanoma cells and tissue
Exogenous recombinant N-acetylgalactosamine-4-sulfatase (Arylsulfatase B; ARSB) inhibits progression of B16F10 cutaneous melanomas and modulates cell signaling. Sumit Bhattacharyya, et al. Biochim Biophys Acta Mol Basis Dis. 2024 May 31;1870(1). PMC11265800, F6

Schematic of signaling pathways in melanoma cells and tissue. This schematic displays the two pathways by which ARSB affects transcriptional events in the mouse melanoma tissue and the human A375 cell line. The distinct mechanistic pathways arise from differential binding with more or less highly sulfated C4S and lead to galectin-3/Sp1 mediated transcriptional effects and to effects on intracellular MAPK-phosphorylation signaling cascades requiring activation/inactivation of SHP2, ERK1/2, and p38 MAPK. [ARSB = Arylsulfatase B=N-acetylgalactosamine 4-sulfatase; C4S = chondroitin 4-sulfate; CHST15 = N-acetylgalactosamine 4-sulfate 6-O-sulfotransferase; CSPG4 = chondroitin sulfate proteoglycan; ERK = extracellular-regulated kinase; MMP = matrix metalloproteinase; SHP2 = PTPN11 = Tyrosine-protein phosphatase non-receptor type 11].

Candidate Homo sapiens genes, from OCR of the figure and alias matching: ARSB, CHST15, CSPG4, MMP2
